arsenite to oxygen electron transfer (via azurin)

Organisms with evidence: Bacillus subtilis subsp. subtilis str. 168, Rhodobacter capsulatus SB 1003, Saccharomyces cerevisiae S288C, Homo sapiens, Arabidopsis thaliana, Thermus thermophilus HB8, Alcaligenes faecalis
Source: MetaCyc
The source copy stores no step order; order and directions below are inferred from shared metabolites.

Steps:
1. 8 H+ + oxygen + 4 reduced c-type cytochrome [out] => 4 H+ [out] + 2 H2O + 4 oxidized c-type cytochrome [out] (EC 7.1.1.9; CYTOCHROME-C-OXIDASE-RXN)
   enzyme: cytochrome c oxidase, gene not recorded (protein aa3-type cytochrome oxidase γ subunit + aa3-type cytochrome oxidase β subunit + aa3-type cytochrome oxidase α subunit)
   enzyme: cytochrome oxidase [Bacillus subtilis], encoded by ctaC (BSU14890) + ctaD (BSU14900) + ctaE (BSU14910) + ctaF (BSU14920)
   enzyme: cytochrome c oxidase [Rhodobacter capsulatus], encoded by ccoP (RCAP_rcc01160)
   enzyme: cytochrome c oxidase [Saccharomyces cerevisiae], encoded by COX13 (YGL191W) + COX12 (YLR038C) + COX9 (YDL067C) + COX8 (YLR395C) + COX7 (YMR256C) + COX6 (YHR051W) + COX5A (YNL052W) + COX4 (YGL187C) + COX3 (Q0275) + COX2 (Q0250) + COX1 (Q0045)
   enzyme: cytochrome c oxidase [Homo sapiens], encoded by COXFA4 (O00483) + COX8A (P10176) + COX7C (P15954) + COX7B (P24311) + COX7A2 (P14406) + COX6C (P09669) + COX6B1 (P14854) + COX6A1 (P12074) + COX5B (P10606) + COX5A (P20674) + COX4I1 (P13073) + MT-CO3 (P00414) + MT-CO2 (P00403) + MT-CO1 (P00395)
   enzyme: cytochrome c oxidase [Arabidopsis thaliana], encoded by COX1 (AtMg01360) + COX2 (AtMg00160) + COX3 (AtMg00730) + COX5B-2 (At1g80230) + O22912 (At2g47380) + ELI1 (At4g37380)
   enzyme: cytochrome c oxidase [Thermus thermophilus], encoded by cbaB (TTHA1134) + cbaA (TTHA1135)
   follows step 2
2. a reduced azurin + an oxidized c-type cytochrome => an oxidized azurin + a reduced c-type cytochrome (RXN-22434)
   no enzyme is linked to this step in the database
   follows step 3
3. 2 oxidized azurin + arsenous acid [out] + H2O [out] => 2 reduced azurin + 4 H+ [out] + arsenate [out] (EC 1.20.9.1; 1.20.98.1-RXN)
   enzyme: arsenite oxidoreductase [Alcaligenes faecalis], encoded by aioA (Q7SIF4) + aioB (Q7SIF3); cofactors: bis(guanylyl molybdopterin) cofactor, a [3Fe-4S] iron-sulfur cluster, a Rieske [2Fe-2S] iron-sulfur cluster

Genes (36): ctaC, ctaD, ctaE, ctaF, ccoP, COX13, COX12, COX9, COX8, COX7, COX6, COX5A, COX4, COX3, COX2, COX1, COXFA4, COX8A, COX7C, COX7B, COX7A2, COX6C, COX6B1, COX6A1, COX5B, COX4I1, MT-CO3, MT-CO2, MT-CO1, COX5B-2, O22912, ELI1, cbaB, cbaA, aioA, aioB

Identifier: PWY-7429
Synonyms: arsenite oxidation II (respiratory)
Pathway class: Aerobic Respiration; Arsenic Compound Detoxification; Chemoautotrophic Energy Metabolism; Electron Transfer Chains
Expected taxonomic range: Archaea; Bacteria
